acacetin biosynthesis (MetaCyc pathway)

1 reaction in ModelSEED biochemistry, ordered through shared intermediates.

1. S-Adenosyl-L-methionine + Apigenin <=> S-Adenosyl-homocysteine + H+ + Acacetin
  S-Adenosyl-L-methionine:5,7,4'-trihydroxyflavone 4'-O-methyltransferase, rxn02548; EC 2.1.1.75

Classes: Flavone Biosynthesis; Flavonoid Biosynthesis; Phenylpropanoid Derivative Biosynthesis; Secondary Metabolite Biosynthesis